Reaction catalysed:
- methyl-Co(III)-[quaternary-amine-specific corrinoid protein] + (6S)-5,6,7,8-tetrahydrofolate = Co(I)-[quaternary-amine-specific corrinoid protein] + (6S)-5-methyl-5,6,7,8-tetrahydrofolate + H(+)
Rhea reactions: methyl-Co(III)-[quaternary-amine-specific corrinoid protein] + (6S)-5,6,7,8-tetrahydrofolate = Co(I)-[quaternary-amine-specific corrinoid protein] + (6S)-5-methyl-5,6,7,8-tetrahydrofolate + H(+) (RHEA:75875)

This is EC 2.1.1.389, [methyl-Co(III) quaternary-amine-specific corrinoid protein]--tetrahydrofolate methyltransferase.
Class: Transferases (EC 2.-.-.-) > Transferring one-carbon groups (EC 2.1.-.-) > Methyltransferases (EC 2.1.1.-)
Comments:
- The enzyme, characterized from the acetogenic gut bacterium Eubacterium limosum, participates in a pathway for the degradation of some quaternary amine compounds (L-proline betaine and L-carnitine).
- The enzyme catalyzes the transfer of a methyl group bound to the cobalt cofactor of a dedicated corrinoid protein (bacterial MtqC) to tetrahydrofolate.
- The resulting 5-methyltetrahydrofolate is processed to acetyl-CoA via the Wood--Ljungdahl pathway.
